A human gene variant entry

## Variations
* mutations; OmimVar: 160741

## Networks
* Cytoskeleton in muscle cells (nt06539)

## Diseases
* Distal arthrogryposis (H00811)

Name of this variant: MYH8 mutation
KEGG variant 4626v1, Homo sapiens
Type: Loss of function
Gene: MYH8  myosin-8

## References
* Toydemir RM et al. Trismus-pseudocamptodactyly syndrome is caused by recurrent mutation of MYH8. Am J Med Genet A 140:2387-93 (2006) PMID:17041932
